Reaction: NADH (MNXM10) + (11E,13E)-icosa-11,13-dienoate (MNXM40793) = isopimara-7,15-dienal (MNXM734844) + NAD(+) (MNXM8) + H2O (WATER)
Not balanced or not checked.
Compounds:
- NADH (MNXM10; chebi:57945), C21H27N7O14P2, charge -2, SMILES NC(=O)C1=CN([C@@H]2O[C@H](COP(=O)([O-])OP(=O)([O-])OC[C@H]3O[C@@H](N4C=NC5=C4N=CN=C5N)[C@H](O)[C@@H]3O)[C@@H](O)[C@H]2O)C=CC1
- (11E,13E)-icosa-11,13-dienoate (MNXM40793; metacycM:CPD-9842), C20H35O2, charge -1, SMILES CCCCCC/C=C/C=C/CCCCCCCCCC(=O)[O-]
- isopimara-7,15-dienal (MNXM734844; chebi:52485), C20H30O, charge 0, SMILES C=C[C@@]1(C)CC[C@H]2C(=CC[C@@H]3[C@]2(C)CCC[C@@]3(C)C=O)C1
- NAD(+) (MNXM8; chebi:57540), C21H26N7O14P2, charge -1, SMILES NC(=O)C1=CC=C[N+]([C@@H]2O[C@H](COP(=O)([O-])OP(=O)([O-])OC[C@H]3O[C@@H](N4C=NC5=C4N=CN=C5N)[C@H](O)[C@@H]3O)[C@@H](O)[C@H]2O)=C1
- H2O (WATER; mnx:WATER), H2O, charge 0, SMILES [H]O[H]

The same reaction in each source database:
- ModelSEED: H2O + NAD + 4 H+ + Isopimaradienal = NADH + 11E, 13E-eicosadienoate

Names: aldehyde dehydrogenase [NAD(P)+]; ALDEHYDE-DEHYDROGENASE-NADORNOP+-RXN.c.metaexp.CPD-8728_CPD-9842_NAD_NADH; ALDH; aldehyde:NAD(P)+ oxidoreductase; aldehyde dehydrogenase [NAD(P)(+)]
EC numbers: 1.2.1.5 (aldehyde dehydrogenase [NAD(P)(+)])
Source identifiers: ModelSEED rxn36636
MetaNetX MNXR181946
